# APBA1
Type: protein
Organism: Homo sapiens
Identifier: Q02410
Protein name: Amyloid-beta A4 precursor protein-binding family A member 1

Targets:
- APBA1 up-regulates Exocytosis (phenotype) (indirect). PMID 11036064
- APBA1 up-regulates the activity of CASK by binding. PMID 11036064
- APBA1 up-regulates the activity of NRXN1 by binding. PMID 11036064
- APBA1 up-regulates the activity of STXBP1 by binding. PMID 9395480
- APBA1 is a component of CASK-Mint1-Veli complex (complex). PMID 16842202